L-isoleucine biosynthesis in Mycobacterium tuberculosis (strain CDC 1551 / Oshkosh)

Class: Amino-acid biosynthesis

Sub-pathway: 2-oxobutanoate from L-threonine
Step 1 of 1: L-threonine dehydratase biosynthetic IlvA, gene ilvA (MT1610), UniProt P9WG94, EC 4.3.1.19
  L-threonine = 2-oxobutanoate + NH4(+) [RHEA:22108]
  Cofactors: pyridoxal 5'-phosphate
  Function: Catalyzes the anaerobic formation of alpha-ketobutyrate and ammonia from threonine in a two-step reaction. The first step involved a dehydration of threonine and a production of enamine intermediates (aminocrotonate), which tautomerizes to its imine form (iminobutyrate). Both intermediates are unstable and short-lived. The second step is the nonenzymatic hydrolysis of the enamine/imine intermediates to form 2-ketobutyrate and free ammonia. In the low water environment of the cell, the second step is accelerated by RidA (By similarity).

Sub-pathway: L-isoleucine from 2-oxobutanoate
Step 1 of 4: Acetolactate synthase large subunit IlvB1, gene ilvB1 (MT3083), UniProt P9WG40, EC 2.2.1.6
  2 pyruvate + H(+) = (2S)-2-acetolactate + CO2 [RHEA:25249]
  Cofactors: Mg(2+), thiamine diphosphate
  Function: Catalyzes the conversion of 2 pyruvate molecules into acetolactate in the first common step of the biosynthetic pathway of the branched-amino acids such as leucine, isoleucine, and valine. Also involved in condensing pyruvate and 2-ketobutyrate to form 2-aceto-2-hydroxybutyrate (By similarity).
Step 1 of 4: Acetolactate synthase large subunit IlvG, gene ilvG (MT1868), UniProt P9WG38, EC 2.2.1.6
  2 pyruvate + H(+) = (2S)-2-acetolactate + CO2 [RHEA:25249]
  Cofactors: Mg(2+), thiamine diphosphate
  Function: Catalyzes the conversion of 2 pyruvate molecules into acetolactate in the first common step of the biosynthetic pathway of the branched-amino acids such as leucine, isoleucine, and valine.
Step 1 of 4: Putative acetolactate synthase small subunit, gene ilvH (MT3082), UniProt P9WKJ2, EC 2.2.1.6
  2 pyruvate + H(+) = (2S)-2-acetolactate + CO2 [RHEA:25249]
  Function: Catalyzes the conversion of 2 pyruvate molecules into acetolactate in the first common step of the biosynthetic pathway of the branched-amino acids such as leucine, isoleucine, and valine.
Step 2 of 4: Ketol-acid reductoisomerase (NADP(+)), gene ilvC (MT3081), UniProt P9WKJ6, EC 1.1.1.86
  (2R)-2,3-dihydroxy-3-methylbutanoate + NADP(+) = (2S)-2-acetolactate + NADPH + H(+) [RHEA:22068]
  (2R,3R)-2,3-dihydroxy-3-methylpentanoate + NADP(+) = (S)-2-ethyl-2-hydroxy-3-oxobutanoate + NADPH + H(+) [RHEA:13493]
  Cofactors: Mg(2+)
  Evidence for the pathway: by sequence model
Step 3 of 4: Dihydroxy-acid dehydratase, gene ilvD (MT0199), UniProt P9WKJ4, EC 4.2.1.9
  (2R)-2,3-dihydroxy-3-methylbutanoate => 3-methyl-2-oxobutanoate + H2O [RHEA:24809]
  (2R,3R)-2,3-dihydroxy-3-methylpentanoate => (S)-3-methyl-2-oxopentanoate + H2O [RHEA:27694]
  Cofactors: [2Fe-2S] cluster, Mg(2+)
  Function: Functions in the biosynthesis of branched-chain amino acids. Catalyzes the dehydration of (2R,3R)-2,3-dihydroxy-3-methylpentanoate (2,3-dihydroxy-3-methylvalerate) into 2-oxo-3-methylpentanoate (2-oxo-3-methylvalerate) and of (2R)-2,3-dihydroxy-3-methylbutanoate (2,3-dihydroxyisovalerate) into 2-oxo-3-methylbutanoate (2-oxoisovalerate), the penultimate precursor to L-isoleucine and L-valine, respectively.
  Evidence for the pathway: by sequence model
Step 4 of 4: Branched-chain-amino-acid aminotransferase, gene ilvE (MT2266), UniProt P9WQ74, EC 2.6.1.42
  L-leucine + 2-oxoglutarate = 4-methyl-2-oxopentanoate + L-glutamate [RHEA:18321]
  L-isoleucine + 2-oxoglutarate = (S)-3-methyl-2-oxopentanoate + L-glutamate [RHEA:24801]
  L-valine + 2-oxoglutarate = 3-methyl-2-oxobutanoate + L-glutamate [RHEA:24813]
  Cofactors: pyridoxal 5'-phosphate
